RBM22: pathway-derived functional interactions
Reactome functional interaction network. Organism: Homo sapiens.

- RBM22 acts on [catalysis, same complex, shared input] C9ORF78, CACTIN, CASC3, CWC25, CWF19L2, DDX41, DHX35, DHX38, DHX8, FAM32A, FAM50A, GCFC2, GPATCH1, LENG1, MAGOH, MAGOHB, NKAP, NSRP1, PPIG, PPIL4, PPWD1, PRKRIP1, PRPF18, RBM8A, SDE2, SLU7, STEEP1, SYF2, TFIP11, UPF3B, WDR70, YJU2.
- RBM22 acts on and is acted on by [catalysis, same complex, shared input] DHX15.
- RBM22 is acted on by [catalysis, same complex, shared input] ACIN1, ALYREF, BUD13, CDC40, CHERP, DDX23, DDX39B, DDX42, DDX46, DDX5, DHX9, EFTUD2, FUS, GTF2F1, GTF2F2, HNRNPA1, HNRNPA2B1, HNRNPA3, HNRNPC, HNRNPD, HNRNPF, HNRNPH1, HNRNPH2, HNRNPK, HNRNPL, HNRNPM, HNRNPR, HNRNPU, MFAP1, MTREX, NCBP1, NCBP2, PCBP1, PCBP2, PHF5A, PNN, POLR2A, POLR2B, POLR2C, POLR2D, POLR2E, POLR2F, POLR2G, POLR2H, POLR2I, POLR2J, POLR2K, POLR2L, PQBP1, PRPF6, PRPF8, PTBP1, PUF60, RBM10, RBM17, RBMX, RBMX2, RNPS1, SAP18, SF3A1, SF3A2, SF3A3, SF3B1, SF3B2, SF3B3, SF3B4, SF3B5, SF3B6, SMNDC1, SNIP1, SNRNP200, SNRNP40, SNRPA1, SNRPB, SNRPB2, SNRPD1, SNRPD2, SNRPD3, SNRPE, SNRPF, SNRPG, SNRPN, SRRM1, SRRM2, SRRT, SRSF1, SRSF10, SRSF11, SRSF12, SRSF2, SRSF3, SRSF4, SRSF5, SRSF6, SRSF7, SRSF8, SRSF9, TRA2B, TXNL4A, U2AF1, U2AF1L4, U2AF2, U2SURP, WBP11, YBX1.
- RBM22 is acted on by [catalysis, shared input] IK, PRPF38A, SMU1, TCERG1, UBL5, WBP4, ZMAT2.
- RBM22 is functionally linked, without direction, to [same complex, shared input] BCAS2, CCDC12, CDC5L, CTNNBL1, CWC15, CWC22, CWC27, DHX16, EIF4A3, GPKOW, HSPA8, PLRG1, PPIL1, PPIL2, PPIL3, PRPF19, RNF113A.
- RBM22 is functionally linked, without direction, to [same complex] AQR, BUD31, CCAR1, CD2BP2, CLP1, CPSF1, CPSF2, CPSF3, CPSF4, CPSF6, CPSF7, CRNKL1, CSTF1, CSTF2, CSTF2T, CSTF3, DNAJC8, ELAVL1, ELAVL2, FIP1L1, HNRNPA0, HNRNPUL1, ISY1, NUDT21, PABPN1, PAPOLA, PCF11, PPIE, PRCC, RBM5, SNW1, SUGP1, SYMPK, WDR33, XAB2, ZNF830.